Co-expression network analysis of the enriched GO terms in ACh, ENK, and ACh_ENK treatment groups
A Signaling Pathway to Mediate the Combined Immunomodulation of Acetylcholine and Enkephalin in Oyster Crassostrea gigas. Zhaoqun Liu, et al. Front Immunol. 2020;11:616. PMC7180215, F3

The co-expression network analysis of the enriched GO terms in ACh, ENK, and ACh_ENK treatment groups. The network was constructed with WGCNA package in Rstudio software and illustrated with Cytoscape software.
